PAXIP1 (Homo sapiens): relations recorded in Comparative Toxicogenomics Database
Gene-to-gene relations here were derived automatically, often by joining two papers through a shared chemical. They need not mean that one gene acts on the other.

PAXIP1 is affected by 17beta-estradiol [PMID 22574217]; CGP 52608 [PMID 28238834]; Copper [PMID 20971185]; aflatoxin B1 [PMID 27153756]; aristolochic acid A [PMID 33212167]; benzo[a]pyrene diol epoxide I [PMID 20382639]; cobalt dichloride [PMID 19320972]; copper(II) sulfate [PMID 19549813]; coumarin [PMID 35688186]; cyclosporin A [PMID 25562108, 27989131]; doxorubicin [PMID 29803840]; formaldehyde [PMID 20655997]; menadione [PMID 20044591]; ozone [PMID 35430440]; piroxicam [PMID 21858171]; sunitinib [PMID 31533062]; temozolomide [PMID 31758290]; tert-butyl hydroperoxide [PMID 15336504].
PAXIP1 is in a complex with RORA.